Pathway: L-phenylalanine degradation
Organism: Rhodopseudomonas palustris (strain BisA53)

Class: Amino-acid degradation

Sub-pathway: acetoacetate and fumarate from L-phenylalanine
Step 4 of 6: Homogentisate 1,2-dioxygenase, gene hmgA (RPE_0912), UniProt Q07T66, EC 1.13.11.5
  homogentisate + O2 = 4-maleylacetoacetate + H(+) [RHEA:15449]
  Cofactors: Fe cation
  Function: Involved in the catabolism of homogentisate (2,5-dihydroxyphenylacetate or 2,5-OH-PhAc), a central intermediate in the degradation of phenylalanine and tyrosine. Catalyzes the oxidative ring cleavage of the aromatic ring of homogentisate to yield maleylacetoacetate.
  Evidence for the pathway: by sequence model
